Curated chemical-gene interactions, Comparative Toxicogenomics Database
Organism: Setaria cervi

The compound results in increased expression of mRNA:
- CED-3, CED-4, EGL-1 (PMID 26849945)

The compound results in increased expression of protein:
- CED-3, CED-4, EGL-1 (PMID 26849945)

The compound results in increased activity of protein:
- CASP3, CAT (PMID 26849945)

The compound results in increased cleavage of protein:
- CASP8 (PMID 26849945)

The compound results in decreased expression of mRNA:
- CED-9 (PMID 26849945)

The compound results in decreased expression of protein:
- CED-9 (PMID 26849945)

The compound results in decreased activity of protein:
- GSR (PMID 26849945)

Interactions in context:
- Acetylcysteine inhibits the reaction [the compound results in increased activity of CASP3 protein] (PMID 26849945)
- Acetylcysteine inhibits the reaction [the compound results in increased cleavage of CASP8 protein] (PMID 26849945)
- Acetylcysteine inhibits the reaction [the compound results in increased activity of CAT protein] (PMID 26849945)
- Acetylcysteine inhibits the reaction [the compound results in increased expression of CED-3 mRNA] (PMID 26849945)
- Acetylcysteine inhibits the reaction [the compound results in increased expression of CED-3 protein] (PMID 26849945)
- Acetylcysteine inhibits the reaction [the compound results in increased expression of CED-4 mRNA] (PMID 26849945)
- Acetylcysteine inhibits the reaction [the compound results in increased expression of CED-4 protein] (PMID 26849945)
- Acetylcysteine inhibits the reaction [the compound results in decreased expression of CED-9 mRNA] (PMID 26849945)
- Acetylcysteine inhibits the reaction [the compound results in decreased expression of CED-9 protein] (PMID 26849945)
- Acetylcysteine inhibits the reaction [the compound results in increased expression of EGL-1 mRNA] (PMID 26849945)
- Acetylcysteine inhibits the reaction [the compound results in increased expression of EGL-1 protein] (PMID 26849945)
- Acetylcysteine inhibits the reaction [the compound results in decreased activity of GSR protein] (PMID 26849945)

Effects on cell and tissue processes:
- Acetylcysteine inhibits the reaction [the compound results in increased apoptotic process] (PMID 26849945)
- the compound results in increased apoptotic process (PMID 26849945)
- Acetylcysteine inhibits the reaction [the compound results in increased cell death] (PMID 26849945)
- CASP3 protein affects the reaction [the compound results in increased cell death] (PMID 26849945)
- the compound results in increased cell death (PMID 26849945)
- Acetylcysteine inhibits the reaction [the compound results in decreased glutathione biosynthetic process] (PMID 26849945)
- the compound results in decreased glutathione biosynthetic process (PMID 26849945)
- Acetylcysteine inhibits the reaction [the compound results in increased glutathione peroxidase activity] (PMID 26849945)
- the compound results in increased glutathione peroxidase activity (PMID 26849945)
- Acetylcysteine inhibits the reaction [the compound results in decreased glutathione transferase activity] (PMID 26849945)
- the compound results in decreased glutathione transferase activity (PMID 26849945)
- Acetylcysteine inhibits the reaction [the compound results in increased hydrogen peroxide biosynthetic process] (PMID 26849945)
- the compound results in increased hydrogen peroxide biosynthetic process (PMID 26849945)
- Acetylcysteine inhibits the reaction [the compound results in increased regulation of mitochondrial membrane potential] (PMID 26849945)
- the compound results in increased regulation of mitochondrial membrane potential (PMID 26849945)
- Acetylcysteine inhibits the reaction [the compound results in increased superoxide anion generation] (PMID 26849945)
- the compound results in increased superoxide anion generation (PMID 26849945)
- Acetylcysteine inhibits the reaction [the compound results in increased superoxide dismutase activity] (PMID 26849945)
- the compound results in increased superoxide dismutase activity (PMID 26849945)

Compound: Resveratrol (MeSH D000077185)
